TRG-AS1 (Homo sapiens): relations recorded in Comparative Toxicogenomics Database

TRG-AS1 is affected by Aflatoxin B2 alpha [PMID 30157460]; S-(1,2-dichlorovinyl)-L-cysteine [PMID 35811015]; lipopolysaccharide [PMID 35811015]; mercury dibromide [PMID 26272509]; methylmercury chloride [PMID 28001369]; p-chloromercuribenzoic acid [PMID 26272509]; phenylmercury acetate [PMID 26272509]; valproic acid [PMID 28001369].